A pathway in Homo sapiens.

Interactions:
- (UBC, UBB) -> (HIST1H2AB (H2AC4), H2AFZ (H2AZ1), H2AFX (H2AX))
- (UBC, UBB) -> AMP ubiquitin / E1 complex (with (UBE2B, UBE2D3, UBE2D2, UBE2D1))
- AMP ubiquitin / E1 complex -> Ubiquitin / E2 complex
- Ubiquitin / E2 complex -> Ubiquitin / protein (also taking part, side not shown in the drawing: ATP; with E3 / protein, (UBE1 (UBA1), UBE1L (UBA7)))
- Ubiquitin / protein -> 26S proteasome (PA700) (ATP dependent) (PSMD12, PSMD9, PSMC5, PSMD7, PSMD11, PSMC3, PSMD10, PSMD3, PSMD13, PSMD6, PSMC1, PSMD5, PSMC6, PSMC4, PSMD4, PSMD1, PSMC2, PSMD2, PSMD8)
- 26S proteasome (PA700) (ATP dependent) (PSMD12, PSMD9, PSMC5, PSMD7, PSMD11, PSMC3, PSMD10, PSMD3, PSMD13, PSMD6, PSMC1, PSMD5, PSMC6, PSMC4, PSMD4, PSMD1, PSMC2, PSMD2, PSMD8) -> Ubiquitin (UBC) (promoted by (UCHL3, UCHL1); dashed line)
- Oxidatively damaged cytosolic proteins -> Beta subunits; 20S proteasome catalytic core (p45); Alpha subunits (PSMA2, PSMB1, PSMA5, PSMB4, PSMB2, PSMA3, PSMA7, PSMA1, PSMB6, PSMA6, PSMB5, PSMA4, PSMB7, PSMB3) (dashed line)
- Beta subunits; 20S proteasome catalytic core (p45); Alpha subunits (PSMA2, PSMB1, PSMA5, PSMB4, PSMB2, PSMA3, PSMA7, PSMA1, PSMB6, PSMA6, PSMB5, PSMA4, PSMB7, PSMB3) <-> PSMB8
- Beta subunits; 20S proteasome catalytic core (p45); Alpha subunits (PSMA2, PSMB1, PSMA5, PSMB4, PSMB2, PSMA3, PSMA7, PSMA1, PSMB6, PSMA6, PSMB5, PSMA4, PSMB7, PSMB3) <-> PSMB9
- Beta subunits; 20S proteasome catalytic core (p45); Alpha subunits (PSMA2, PSMB1, PSMA5, PSMB4, PSMB2, PSMA3, PSMA7, PSMA1, PSMB6, PSMA6, PSMB5, PSMA4, PSMB7, PSMB3) <-> PSMB10
- Beta subunits; 20S proteasome catalytic core (p45); Alpha subunits (PSMA2, PSMB1, PSMA5, PSMB4, PSMB2, PSMA3, PSMA7, PSMA1, PSMB6, PSMA6, PSMB5, PSMA4, PSMB7, PSMB3) -> Degrades only peptides (dashed line)
- Degrades only peptides -> Presentation by MHC class 1 (HLA-G, HLA-E, HLA-H, HLA-A, HLA-J, HLA-F, HLA-C, HLA-B) (dashed line)
- NEDD4 -> E3 / protein (with Proteins to be degraded)
- IFNG -> Activators of 20S complex (PSME1, PSME3, PSME2) (dashed line)
- IFNG -> (PSMB10, PSMB8, PSMB9) (dashed line)
- Activators of 20S complex (PSME1, PSME3, PSME2) -> Beta subunits; 20S proteasome catalytic core (p45); Alpha subunits (PSMA2, PSMB1, PSMA5, PSMB4, PSMB2, PSMA3, PSMA7, PSMA1, PSMB6, PSMA6, PSMB5, PSMA4, PSMB7, PSMB3)
- PSMC5 -> Unfolds and degrades intact proteins (dashed line)
- Unfolds and degrades intact proteins -> Presentation by MHC class 1 (HLA-G, HLA-E, HLA-H, HLA-A, HLA-J, HLA-F, HLA-C, HLA-B) (dashed line)

Also drawn, without a connecting line: Lid subunits (RPN1, RPN2)

Genes and proteins (64): PSMB10, UBC, H2AC4, UCHL3, PSMA2, HLA-G, PSME1, PSMB1, PSMA5, HLA-E, PSMD12, PSMD9, PSMC5, UBE2B, PSMB8, PSMD7, PSMB4, UBE2D3, PSMD11, UBA1, RPN1, PSMC3, H2AZ1, PSMB2, HLA-H, PSMB9, IFNG, PSMA3, UCHL1, HLA-A, PSMD10, HLA-J, HLA-F, PSMD3, PSMD13, UBE2D2, RPN2, H2AX, PSMD6, PSMA7, PSMA1, UBA7, PSMB6, PSMA6, PSMB5, PSME3, PSMC1, PSMD5, UBE2D1, NEDD4, PSMC6, PSMC4, PSMD4, UBB, HLA-C, PSMA4, PSME2, PSMB7, PSMD1, PSMC2, HLA-B, PSMB3, PSMD2, PSMD8

Metabolites: ATP

This is the pathway: Proteasome degradation
Organism: Homo sapiens. WikiPathways WP183.
Classified as: ubiquitin/proteasome degradation pathway

Degradation by proteasomes is part of  the mechanism by which cells regulate the concentration of proteins and degrade misfolded proteins. Proteasomes are protein complexes which degrade unneeded or damaged proteins by proteolysis, a chemical reaction that breaks peptide bonds. Proteins are tagged for degradation by proteasomes by the addition of ubiquitin, by ubiquitin ligases.
Description adapted from Wikipedia.

Proteins on this pathway have targeted assays available via the CPTAC Assay Portal

Diagram labels: p45 ATPase subunit; Deubiquitinates proteins
References:
- Lasker K et al. (2012) Molecular architecture of the 26S proteasome holocomplex determined by an integrative approach. Proc Natl Acad Sci U S A. PMID 22307589
- Hershko A et al. (2000) Basic Medical Research Award. The ubiquitin system. Nat Med. PMID 11017125